[(4S)-4-(5,5-dimethylcyclohex-1-en-1-yl)-cyclohex-1-en-1-yl]methanol + reduced [NADPH--hemoprotein reductase] + O2 = (4S)-4-(5,5-dimethylcyclohex-1-en-1-yl)cyclohex-1-ene-1-carbaldehyde + oxidized [NADPH--hemoprotein reductase] + 2 H2O + H(+)
Rhea reaction RHEA:57552

Left side:
- [(4S)-4-(5,5-dimethylcyclohex-1-en-1-yl)-cyclohex-1-en-1-yl]methanol [(S)-β-macrocarpen-15-ol]: CHEBI:141850; formula C15H24O, charge 0; SMILES CC1(C)CCC=C([C@@H]2CC=C(CO)CC2)C1
- reduced [NADPH--hemoprotein reductase]: GENERIC:11964; reactive part FMNH2 (CHEBI:57618)
- O2 [dioxygen]: CHEBI:15379; formula O2, charge 0; SMILES O=O
Right side:
- (4S)-4-(5,5-dimethylcyclohex-1-en-1-yl)cyclohex-1-ene-1-carbaldehyde: CHEBI:141851; formula C15H22O, charge 0; SMILES CC1(C)CCC=C([C@@H]2CC=C(C=O)CC2)C1
- oxidized [NADPH--hemoprotein reductase]: GENERIC:11965; reactive part FMN (CHEBI:58210)
- H(+) [hydron]: CHEBI:15378; formula H, charge 1; SMILES [H+]
- 2 x H2O [water]: CHEBI:15377; formula H2O, charge 0; SMILES O
Reaction SMILES (left to right): [H][C@@]1(C2=CCCC(C)(C)C2)CC=C(CO)CC1.CC1=C(C)C=C2C(=C1)NC1=C(NC(=O)NC1=O)N2C[C@H](O)[C@H](O)[C@H](O)COP(=O)([O-])[O-].O=O>>[H][C@@]1(C2=CCCC(C)(C)C2)CC=C(C=O)CC1.CC1=C(C)C=C2C(=C1)/N=C1/C(=O)[N-]C(=O)N=C1N2C[C@H](O)[C@H](O)[C@H](O)COP(=O)([O-])[O-].[H]O[H].[H]O[H].[H+]
Status: approved, chemically balanced.
Cross-references: MetaCyc RXN-12657
Comment: RHEA:57552 part-of RHEA:57544

Literature: PMID:26471326, PMID:21690302
